L-asparagine degradation III (mammalian)

Organism: Arabidopsis thaliana
Source: AraCyc PMN 17

Steps:
[L-aspartate degradation I]
1. L-aspartate + 2-oxoglutarate <=> oxaloacetate + L-glutamate (EC 2.6.1.1; ASPAMINOTRANS-RXN)
   enzyme: Bifunctional aspartate aminotransferase and glutamate/aspartate-prephenate aminotransferase, encoded by AT2G22250; located in plastid
   enzyme: L-tryptophan--pyruvate aminotransferase 1, encoded by TAA1 (AT1G70560); evidence: PMID 18394996, 18394997. Note: The TAA1 protein is involved in the formation of indole-3-pyruvate, a precursor to indole-3-acetate (IAA), a biologically important auxin that acts as a phytohormone in many plant species [PMID 18394996, 18394997, 15749753]. In vitro assays reveal that this pyridoxal 5'-phosphate (PLP)-dependent aminotransferase can act on a number of different L-amino acids, including L-phenylalaine, L-tyrosine, L-leucine, L-alanine, L-methionine, and L-glutamine using either pyruvate or 2-oxoglutarate as a cosubstrate [PMID 18394996]. However, enzymatic assays, in silico docking experiments, and mutant phenotypic analyses all suggest that L-tryptophan is the in vivo substrate for this enzyme [PMID 18394996, 18394997]. TAA1 has a Km of 0.29 mM and a Vmax of 12.9 μM/min when tested with L-tryptophan and pyruvate [PMID 18394996]. It is unclear whether pyruvate or 2-oxoglutarate is the more biologically relevant cosubstrate for this enzyme. The gene encoding this protein was identified in screens for shade avoidance mutants [PMID 18394996] and mutants with a weak ethylene insensitivity [PMID 18394997] suggesting that the auxin synthesized through a TAA1-mediated pathway is particularly important for the responses to specific environmental and hormonal stimuli. In addition, normal developmental processes, such as embryogenesis, that require proper auxin levels, are disrupted when TAA1 and one or more of its closely related family members (i.e. TAR1 and TAR2) are knocked-out in Arabidopsis plants [PMID 18394997]. This enzyme activity appears to be widely distributed in the plant kingdom, based on the ability of enzymatic extracts from 30 different species distributed among 16 families, to catalyze the formation of IPA in a transaminase reaction. Three species of algae also have this activity.
   enzyme: aspartate transaminase, encoded by ASP2 (AT5G19550); located in cytosol; evidence: PMID 12068109. Note: Two genes, ASP2 and ASP4, encode cytosolic aspartate aminotransferase (AAT). ASP2 encodes the major cytosolic isoform. ASP2 mutants have less than 6% cytosolic AAT activity. One of the ASP2 mutants, aat2-2, shows a reduction of aspartate level in light-grown plants, and a reduction of aspartate-derived asparagine level in dark-grown plants. It supports the model that ASP2 is responsible for synthesizing the bulk of aspartate in the light, which supplies the precursor for asparagine synthesis in the dark. In addition, the aat2-2 mutant has a dramatic decrease in aspartate and asparagine levels in siliques, indicating it is also responsible for aspartate and asparagine synthesis for seed storage.
   enzyme: aspartate transaminase, encoded by ASP5 (AT4G31990); located in plastid
   enzyme: aspartate transaminase, encoded by AT1G62800, AT5G11520
   enzyme: aspartate transaminase, encoded by ACS12 (AT5G51690); evidence: PMID 12968022. Note: When recombinantly expressed in E. coli, this enzyme was shown not to have ACS activity [PMID 12968022].
   enzyme: aspartate transaminase, encoded by ASP1 (AT2G30970); located in mitochondrion
   enzyme: aspartate transaminase, encoded by ACS10 (AT1G62960); evidence: PMID 12968022
[L-asparagine degradation I]
2. L-asparagine + H2O => L-aspartate + ammonium (EC 3.5.1.38, 3.5.1.1; ASPARAGHYD-RXN)
   enzyme: glutamin-(asparagin-)ase, encoded by AT4G00590
   enzyme: asparaginase, encoded by AT3G16150, AT5G08100
   enzyme: glutaminase, encoded by PDX2 (AT5G60540); evidence: PMID 17468224. Note: The protein encoded by the Arabidopsis thaliana gene PDX2 was shown to have glutaminase activity [PMID 17468224]. Mutants defective in this gene are arrested at the globular stage of embryo development.
3. N4-(β-N-acetyl-D-glucosaminyl)-L-asparagine + H2O => H+ + N-acetyl-β-glucosaminylamine + L-aspartate (EC 3.5.1.26; 3.5.1.26-RXN)
   enzyme: N(4)-(beta-N-acetylglucosaminyl)-L-asparaginase, encoded by AT5G61540

Genes (14): AAT, TAA1, ASP2, ASP5, ASP4, ACS12, ASP3, ASP1, ACS10, AT4G00590, ASPGB1, ASPGA1, PDX2, AT5G61540

Identifier: ASPARAGINE-DEG1-PWY-1
Pathway class: Glyco-Amino Acid Degradation
Sub-pathways: L-aspartate degradation I; L-asparagine degradation I
